MIR1249 (Homo sapiens): relations recorded in Comparative Toxicogenomics Database

MIR1249 is affected by Radon [PMID 23294299]; arsenite(3-) [PMID 22728250]; cyclosporin A [PMID 27989131]; paracetamol [PMID 28545106].